Complex: ALK-GRB2-MIG6 complex
Species: Homo sapiens
Database: CORUM
Functions: regulation of protein kinase activity
Purification: pull down
Reference: PMID 19815557

Subunits (3):
- ALK (ALK receptor tyrosine kinase): ALK tyrosine kinase receptor
- ERRFI1 (ERBB receptor feedback inhibitor 1): ERBB receptor feedback inhibitor 1
- GRB2 (growth factor receptor bound protein 2): Growth factor receptor-bound protein 2
